Downstream signaling of activated FGFR4

Organism: Homo sapiens
Source: Reactome R-HSA-5654716

Parent pathway: Signaling by FGFR4
Child pathways:
- SHC-mediated cascade:FGFR4
- Phospholipase C-mediated cascade; FGFR4
- PI-3K cascade:FGFR4
- FRS-mediated FGFR4 signaling

Signaling via FGFRs is mediated via direct recruitment of signaling proteins that bind to tyrosine auto-phosphorylation sites on the activated receptor and via closely linked docking proteins that become tyrosine phosphorylated in response to FGF-stimulation and form a complex with additional complement of signaling proteins.
The activation loop in the catalytic domain of FGFR maintains the PTK domain in an inactive or low activity state. The activation-loop of FGFR1, for instance, contains two tyrosine residues that must be autophosphorylated for maintaining the catalytic domain in an active state. In the autoinhibited configuration, a kinase invariant proline residue at the C-terminal end of the activation loop interferes with substrate binding while allowing access to ATP in the nucleotide binding site.
In addition to the catalytic PTK core, the cytoplasmic domain of FGFR contains several regulatory sequences. The juxtamembrane domain of FGFRs is considerably longer than that of other receptor tyrosine kinases. This region contains a highly conserved sequence that serves as a binding site for the phosphotyrosine binding (PTB) domain of FRS2. A variety of signaling proteins are phosphorylated in response to FGF stimulation, including Shc, phospholipase-C gamma and FRS2 leading to stimulation of intracellular signaling pathways that control cell proliferation, cell differentiation, cell migration, cell survival and cell shape.
Evidence (PubMed): 10377388, 15863030, 8752212, 15863038

Genes (sub-pathways included) (27): FGF1, FGF16, FGF17, FGF18, FGF19, FGF2, FGF20, FGF23, FGF4, FGF6, FGF8, FGF9, FGFR4, FRS2, FRS3, GAB1, GRB2, HRAS, KLB, KRAS, NRAS, PIK3CA, PIK3R1, PLCG1, PTPN11, SHC1, SOS1